Organism: Homo sapiens
Source: DIANA-TarBase

Experimentally supported targets (127):
KMT5B, MED17, GALNT7, PCMTD1, MACF1, PSAT1, TRUB1, CCNT2, KLHL15, GOPC, IGF1R, TNIP2, SERPINA3, NFATC3, PTP4A1, PPP1CB, IKBIP, ZNF146, PLBD2, PRDM2, ATRNL1, ZNF217, BRK1, HNRNPAB, GLS,
TNFSF13B, SERINC3, PDZD8, NOL12, NUCKS1, PCGF5, TNFRSF10B, TMF1, RPRD1A, HAPSTR1, CCND1, RNF19A, ATF1, PPL, MYO10, PDK1, SPIN4, KIF5B, ZDHHC18, PLCG2, UBE3A, SLC11A2, ADI1, FAM184A, ZNF24,
SOCS3, ARHGAP29, XRN1, ZNF37A, ANP32E, DUSP2, SPPL2A, LAPTM4A, CHD9, SAMTOR, HOMER2, OTOGL, BTAF1, PEX2, ZC3H12C, ENTPD4, TLNRD1, RFC5, NFE2L2, RASSF3, MMD, SPRED1, CD200R1, RAB39A, YOD1,
DZIP3, ZFHX2, RMND5A, MTPN, PLEKHA8, ERH, ITSN2, FAM13B, SMAD4, ACOT7, PLAGL1, TP53INP1, SYT16, RPS6KA3, NF1, MYC, GOLGA8B, TLK1, SEC23A, ARHGEF12, GOLM2, GOLT1B, SOX4, ANKRD29, JRKL,
USP15, MIDEAS, NR1D2, PRKAG2, RALGAPA2, DDX3X, TENT4B, MRPL10, ITGB8, PIGF, PLCL2, SQLE, XIAP, CHP1, PABPC1, FAM8A1, PDXDC1, CRY2, FKBP14, PIM3, SMARCA5, RAB3B, RICTOR, NEK7, CCND2,
MRTFB, SNAPC3

microRNA: hsa-miR-340-5p
